One subsystem of Irani2015 - Genome-scale metabolic model of P.pastoris N-glycosylation (BioModels BIOMD0000001096), a genome-scale metabolic model of Komagataella pastoris: 20 reactions and 16 genes.

- alpha-D-Glucose 6-phosphate_C6H13O9P -> 1D-myo-Inositol 3-phosphate_C6H13O9P in the cytosol. 1D-myo-inositol-3-phosphate lyase (isomerizing), encoded by PAS_chr2-2_0113.
- H2O_H2O + 1D-myo-Inositol 3-phosphate_C6H13O9P -> Orthophosphate_H3O4P + myo-Inositol_C6H12O6 in the cytosol. 1D-myo-Inositol 3-phosphate phosphohydrolase, encoded by PAS_chr4_0730.
- H2O_H2O + myo-Inositol 4-phosphate_C6H13O9P <-> Orthophosphate_H3O4P + myo-Inositol_C6H12O6 in the cytosol. 1D-myo-Inositol 4-phosphate phosphohydrolase, encoded by (PAS_chr2-1_0178) or (PAS_chr2-1_0178) or (PAS_chr2-1_0424).
- H2O_H2O + 1D-myo-Inositol 1,4-bisphosphate_C6H14O12P2 <-> Orthophosphate_H3O4P + myo-Inositol 4-phosphate_C6H13O9P in the cytosol. D-myo-Inositol-1,4-bisphosphate 1-phosphohydrolase, encoded by (PAS_chr2-1_0178) or (PAS_chr2-1_0178) or (PAS_chr2-1_0424) or (PAS_chr3_0281).
- ATP_C10H16N5O13P3 + myo-Inositol_C6H12O6 <-> ADP_C10H15N5O10P2 + Inositol 1-phosphate_C6H13O9P in the cytosol. ATP:myo-inositol 1-phosphotransferase, no gene assigned.
- H2O_H2O + Inositol 1-phosphate_C6H13O9P -> Orthophosphate_H3O4P + myo-Inositol_C6H12O6 in the cytosol. 1D-myo-Inositol 1-phosphate phosphohydrolase, encoded by PAS_chr4_0730.
- CDP-diacylglycerol_C14H19N3O15P2R2 + myo-Inositol_C6H12O6 -> CMP_C9H14N3O8P + 1-Phosphatidyl-D-myo-inositol_C11H17O13PR2 in the cytosol. CDP-diacylglycerol:myo-inositol 3-phosphatidyltransferase, encoded by PAS_chr2-1_0695.
- UDP-N-acetyl-D-glucosamine_C17H27N3O17P2 + 1-Phosphatidyl-D-myo-inositol_C11H17O13PR2 <-> UDP_C9H14N2O12P2 + N-Acetyl-D-glucosaminylphosphatidylinositol_C19H30NO18PR2 in the cytosol. UDP-N-acetyl-D-glucosamine:phosphatidylinositol N-acetyl-D-glucosaminyltransferase, encoded by PAS_chr2-1_0303.
- ATP_C10H16N5O13P3 + 1-Phosphatidyl-D-myo-inositol_C11H17O13PR2 -> ADP_C10H15N5O10P2 + 1-Phosphatidyl-1D-myo-inositol 3-phosphate_C11H18O16P2R2 in the cytosol. ATP:1-phosphatidyl-1D-myo-inositol 3-phosphotransferase, encoded by PAS_chr4_0478.
- H2O_H2O + 1-Phosphatidyl-1D-myo-inositol 3-phosphate_C11H18O16P2R2 -> Orthophosphate_H3O4P + 1-Phosphatidyl-D-myo-inositol_C11H17O13PR2 in the cytosol. ATP:1-phosphatidyl-1D-myo-inositol-4,5-bisphosphate, encoded by PAS_chr3_0354.
- ATP_C10H16N5O13P3 + 1-Phosphatidyl-D-myo-inositol_C11H17O13PR2 -> ADP_C10H15N5O10P2 + 1-Phosphatidyl-1D-myo-inositol 4-phosphate_C11H18O16P2R2 in the cytosol. ATP:1-Phosphatidyl-1D-myo-inositol 4-phosphotransferase, encoded by (PAS_chr1-4_0380) or (PAS_chr1-3_0100).
- ATP_C10H16N5O13P3 + 1-Phosphatidyl-1D-myo-inositol 4-phosphate_C11H18O16P2R2 -> ADP_C10H15N5O10P2 + 1-Phosphatidyl-D-myo-inositol 4,5-bisphosphate_C11H19O19P3R2 in the cytosol. ATP:1-phosphatidyl-1D-myo-inositol-4-phosphate 5-phosphotransferase, encoded by PAS_chr1-1_0457.
- H2O_H2O + 1-Phosphatidyl-D-myo-inositol 4,5-bisphosphate_C11H19O19P3R2 -> Orthophosphate_H3O4P + 1-Phosphatidyl-1D-myo-inositol 4-phosphate_C11H18O16P2R2 in the cytosol. Phosphatidyl-myo-inositol-4,5-bisphosphate 4-phosphohydrolase, encoded by PAS_chr1-4_0617.
- H2O_H2O + 1-Phosphatidyl-1D-myo-inositol 4-phosphate_C11H18O16P2R2 -> Orthophosphate_H3O4P + 1-Phosphatidyl-D-myo-inositol_C11H17O13PR2 in the cytosol. phosphoinositide 5-phosphatase, encoded by PAS_chr1-4_0617.
- H2O_H2O + 1-Phosphatidyl-D-myo-inositol_C11H17O13PR2 -> 1,2-Diacyl-sn-glycerol_C5H6O5R2 + Inositol 1-phosphate_C6H13O9P in the cytosol. 1-Phosphatidyl-D-myo-inositol inositolphosphohydrolase, encoded by PAS_chr4_0907.
- H2O_H2O + 1-Phosphatidyl-D-myo-inositol 4,5-bisphosphate_C11H19O19P3R2 -> 1,2-Diacyl-sn-glycerol_C5H6O5R2 + D-myo-Inositol 1,4,5-trisphosphate_C6H15O15P3 in the cytosol. 1-Phosphatidyl-1D-myo-inositol-4,5-bisphosphate, encoded by PAS_chr4_0700.
- ATP_C10H16N5O13P3 + D-myo-Inositol 1,4,5-trisphosphate_C6H15O15P3 -> ADP_C10H15N5O10P2 + 1D-myo-Inositol 1,4,5,6-tetrakisphosphate_C6H16O18P4 in the cytosol. ATP:1D-myo-inositol-1,4,5-trisphosphate 6-phosphotransferase, encoded by PAS_chr1-4_0293.
- H2O_H2O + 1D-myo-Inositol 1,4,5,6-tetrakisphosphate_C6H16O18P4 -> Orthophosphate_H3O4P + D-myo-Inositol 1,4,5-trisphosphate_C6H15O15P3 in the cytosol. 1D-myo-Inositol 1,4,5,6-tetrakisphosphate, encoded by PAS_chr1-4_0617.
- H2O_H2O + D-myo-Inositol 1,4,5-trisphosphate_C6H15O15P3 -> Orthophosphate_H3O4P + 1-Phosphatidyl-D-myo-inositol 4,5-bisphosphate_C11H19O19P3R2 in the cytosol. D-myo-Inositol 1,4,5-trisphosphate, encoded by PAS_chr1-4_0617. Closed in the default model.
- H2O_H2O + D-myo-Inositol 1,4,5-trisphosphate_C6H15O15P3 -> Orthophosphate_H3O4P + 1D-myo-Inositol 1,4-bisphosphate_C6H14O12P2 in the cytosol. D-myo-Inositol-1,4,5-trisphosphate 5-phosphohydrolase, encoded by (PAS_chr2-1_0178) or (PAS_chr2-1_0178) or (PAS_chr2-1_0424) or (PAS_chr3_0281).

Subsystem: Inositol phosphate metabolism